Curated chemical-gene interactions, Comparative Toxicogenomics Database
Organism: Rattus norvegicus

The compound results in increased expression of protein:
- Tshb (PMID 2462517)

Compound: 4-methoxy-3-phenylenediamine (MeSH C007294)
